Urocanic Acid
Mus musculus, Comparative Toxicogenomics Database, MeSH D014560

Interactions in context:
- IFNG protein affects the susceptibility to [Permethrin co-treated with Urocanic Acid] (PMID 14617103)
- TNF protein affects the susceptibility to Urocanic Acid (PMID 14617103)

Effects on cell and tissue processes:
- [Diquat affects carboxylic acid metabolic process] which results in decreased abundance of Urocanic Acid, in Kidney (PMID 36851058)
- [2-chloroethyl ethyl sulfide affects metabolic process] which results in decreased abundance of Urocanic Acid, in Plasma (PMID 34534560)
